Sulfamoxole (USAN/INN)
KEGG drug D02516

## Properties
Formula: C11H13N3O3S
Exact mass: 267.0678
Mol weight: 267.3042

## Efficacy
Antibacterial, Folic acid biosynthesis inhibitor

## Targets
dihydropteroate synthase

## Pathways of the targets
Folate biosynthesis (ko00790)

## Class
Antibacterial
DG01787  Sulfonamide antibacterial
DG01785  Intermediate-acting sulfonamide

## Classification
Anatomical Therapeutic Chemical (ATC) classification > J ANTIINFECTIVES FOR SYSTEMIC USE > J01 ANTIBACTERIALS FOR SYSTEMIC USE > J01E SULFONAMIDES AND TRIMETHOPRIM > J01EC Intermediate-acting sulfonamides > J01EC03 Sulfamoxole
Drug groups > Antibacterial > DG01787  Sulfonamide antibacterial > DG01785  Intermediate-acting sulfonamide
Antimicrobials > Antibacterials > Folic acid biosynthesis inhibitor > Intermediate-acting sulfonamide

## Comment
ATC code: J01EC03

## Cross-references
CAS: 729-99-7
PubChem: 17396690
ChEBI: 55548
LigandBox: D02516
NIKKAJI: J6.953A
